Subunit: ZDHHC20
Organism: Homo sapiens

Complexes listed under this subunit:
- ZDHHC20 x2 [PDB; PDB:6bml, PDB:6bmn, PDB:6bmm, PDB:7khm]